Organism: Homo sapiens
Source: UniProt keyword, keyword

Members (28):
- ABCA7, ADGRB1, AGER, CDC42SE1, CDC42SE2, DNM2, DOCK1, ELMO1, ELMO2, ELMO3, GATA2, GULP1, HCK, ICAM3, ITGAL, ITGB2, LYST, MEGF10, PECAM1, PIK3CA, PIP5K1C, PLA2G5, RAB5A, RUBCN, SH3BP1, SLAMF1, TUB, TULP1

Category: Phagocytosis